Transport in Plasmodium berghei
Subsystem of iAM_Pb448, a genome-scale metabolic model of Plasmodium berghei. It holds 117 reactions and 34 genes.
The model file names no subsystems; reactions are grouped by the subsystem or pathway that their identifiers have in BiGG, VMH, KEGG or MetaCyc, so a group may be only a fragment of its pathway.

- ADP [cytosol] <=> ADP [chloroplast]. ADP transporter,apicoplast, no gene assigned.
- 2-Oxoglutarate [cytosol] <=> 2-Oxoglutarate [chloroplast]. Alpha-ketoglutarate transport(cytosol/apicoplast), no gene assigned.
- 2-Oxoglutarate [cytosol] <=> 2-Oxoglutarate [mitochondria]. Alpha-ketoglutarate transport(cytosol/mitochondria), encoded by PBANKA_070670.
- 2 Ferricytochrome c [mitochondria] + 2 H+ [mitochondria] + Menaquinol4 [mitochondria] => 2 Ferrocytochrome C [mitochondria] + 4 H+ [cytosol] + Menaquinone4 [mitochondria]. Ubiquinol-8cytochromecreductase,ComplexIII, encoded by PBANKA_083440 and PBANKA_130330 and PBANKA_123790 and PBANKA_101770 and PBANKA_121070 and PBANKA_132630.
- Menaquinone4 [cytosol] <=> Menaquinone4 [mitochondria]. Menaquinone-4 transport,mitochondrial, no gene assigned.
- 2 Ferricytochrome c [mitochondria] + 2 H+ [mitochondria] + Ubiquinol-8 [mitochondria] => 2 Ferrocytochrome C [mitochondria] + 4 H+ [cytosol] + Ubiquinone-8 [mitochondria]. Ubiquinol-8cytochromecreductase,ComplexIII, encoded by PBANKA_083440 and PBANKA_130330 and PBANKA_123790 and PBANKA_101770 and PBANKA_121070 and PBANKA_132630.
- D-Lactate [chloroplast] <=> D-Lactate [cytosol]. D-lactatetransport,apicoplast, no gene assigned.
- Dihydroxyacetone [extracellular space] <=> Dihydroxyacetone [cytosol]. Dihydroxyacetone transport via facilitated diffusion, encoded by PBANKA_091560. MetaNetX MNXR97367.
- (S)-Dihydroorotate [cytosol] <=> (S)-Dihydroorotate [mitochondria]. (S)-Dihydrooroatemitochondiraltransport, encoded by PBANKA_101280.
- Dihydropteroate [extracellular space] + H+ [extracellular space] <=> Dihydropteroate [cytosol] + H+ [cytosol]. Dihydropteroatetransport via protonsymport, encoded by (PBANKA_070210 or PBANKA_093150) or (PBANKA_070210 or PBANKA_093150).
- Dolichylphosphate(11subunits)D-mannose [cytosol] => Dolichylphosphate(11subunits)D-mannose [endoplasmic reticulum]. Dolichol(11subunits)-phosphatemannoseflippase, no gene assigned.
- Dolichylphosphate(12subunits)D-mannose [cytosol] => Dolichylphosphate(12subunits)D-mannose [endoplasmic reticulum]. Dolichol(12subunits)-phosphatemannoseflippase, no gene assigned.
- Dolichol(11subunits)phosphate [cytosol] <=> Dolichol(11subunits)phosphate [endoplasmic reticulum]. Dolichol11phosphateendoplasmicreticulartransport, no gene assigned.
- Dolichol(12subunits)phosphate [cytosol] <=> Dolichol(12subunits)phosphate [endoplasmic reticulum]. Dolichol12phosphateendoplasmicreticulartransport, no gene assigned.
- Dephospho-CoA [chloroplast] <=> Dephospho-CoA [cytosol]. Dephospho-CoAtransport,apicoplast, no gene assigned.
- Glycerol [cytosol] <=> Glycerol [chloroplast]. Glyceroltransport, no gene assigned.
- Glycine [chloroplast] <=> Glycine [cytosol]. Glycinetransport viafacilitateddiffusion, no gene assigned.
- Reduced glutathione [cytosol] <=> Reduced glutathione [mitochondria]. Glutathionetransport,mitochondrial, no gene assigned.
- Bicarbonate [cytosol] <=> Bicarbonate [chloroplast]. Bicarbonateapicoplasttransport via diffusion, no gene assigned.
- Magnesium [cytosol] <=> Magnesium [extracellular space]. Magnesium transport in/out via permease (no H+), encoded by (PBANKA_092790 or PBANKA_101700) or PBANKA_140270. Rhea 29827, 29828; MetaNetX MNXR101507.
- H+ [extracellular space] + 2 Sodium [cytosol] => H+ [cytosol] + 2 Sodium [extracellular space]. Sodium proton antiporter(H:NAis0.5), encoded by PBANKA_140200.
- Nickel [cytosol] <=> Nickel [extracellular space]. Nickel transport in/out via permease(noH+), encoded by PBANKA_092790 or PBANKA_101700. Rhea 29833, 29831; MetaNetX MNXR101958.
- Superoxide anion [cytosol] <=> Superoxide anion [lysosome]. Superoxide anion transport via diffusion(lysosome), no gene assigned.
- O2 [lysosome] <=> O2 [cytosol]. Oxygen transport via diffusion (thylakoid), no gene assigned.
- All-trans-Octaprenyl diphosphate [cytosol] <=> All-trans-Octaprenyl diphosphate [mitochondria]. Lipid,flip-flop intracellular transport, no gene assigned.
- Diacylglycerol(plasmodium,C20:4,C18:1) [cytosol] <=> Diacylglycerol(plasmodium,C20:4,C18:1) [golgi apparatus]. Dagpf204181tg, no gene assigned.
- H2O [cytosol] + Diphosphate [cytosol] => H+ [extracellular space] + 2 Phosphate [cytosol]. Pyrophosphate energized proton pump (EC 3.6.1.1), encoded by PBANKA_132050 or PBANKA_144980. Rhea 24577, 24576; KEGG R00004; MetaNetX MNXR100808.
- H2O [cytosol] + Diphosphate [cytosol] => H+ [lysosome] + 2 Phosphate [cytosol]. Inorganic diphosphatase(oneprotontranslocation), encoded by PBANKA_144980 or PBANKA_132050.
- Orotate [cytosol] <=> Orotate [mitochondria]. Orotate mitochondiral transport, encoded by PBANKA_101280.
- Phosphatidyl choline(plasmodium,C16:0,C16:0) [cytosol] <=> Phosphatidyl choline(plasmodium,C16:0,C16:0) [golgi apparatus]. Pcholpf160160tg, no gene assigned.
- Phosphatidyl choline(plasmodium,C16:0,C18:1) [cytosol] <=> Phosphatidyl choline(plasmodium,C16:0,C18:1) [golgi apparatus]. Pcholpf160181tg, no gene assigned.
- Phosphatidyl choline(plasmodium,C16:0,C18:2) [cytosol] <=> Phosphatidyl choline(plasmodium,C16:0,C18:2) [golgi apparatus]. Pcholpf160182tg, no gene assigned.
- Phosphatidyl choline(plasmodium,C18:1,C18:1) [cytosol] <=> Phosphatidyl choline(plasmodium,C18:1,C18:1) [golgi apparatus]. Pcholpf181181tg, no gene assigned.
- Phosphatidyl choline(plasmodium,C18:1,C18:2) [cytosol] <=> Phosphatidyl choline(plasmodium,C18:1,C18:2) [golgi apparatus]. Pcholpf181182tg, no gene assigned.
- Phosphatidyl choline(plasmodium,C18:2,C18:2) [cytosol] <=> Phosphatidyl choline(plasmodium,C18:2,C18:2) [golgi apparatus]. Pcholpf182182tg, no gene assigned.
- Diacylglycerol(plasmodium,C16:0,C18:0) [cytosol] <=> Diacylglycerol(plasmodium,C16:0,C18:0) [golgi apparatus]. Dagpf160180tg, no gene assigned.
- Diacylglycerol(plasmodium,C16:0,C20:4) [cytosol] <=> Diacylglycerol(plasmodium,C16:0,C20:4) [golgi apparatus]. Dagpf160204tg, no gene assigned.
- Diacylglycerol(plasmodium,C18:0,C16:0) [cytosol] <=> Diacylglycerol(plasmodium,C18:0,C16:0) [golgi apparatus]. Dagpf180160tg, no gene assigned.
- Diacylglycerol(plasmodium,C18:0,C18:0) [cytosol] <=> Diacylglycerol(plasmodium,C18:0,C18:0) [golgi apparatus]. Dagpf180180tg, no gene assigned.
- Diacylglycerol(plasmodium,C18:0,C18:1) [cytosol] <=> Diacylglycerol(plasmodium,C18:0,C18:1) [golgi apparatus]. Dagpf180181tg, no gene assigned.
- Diacylglycerol(plasmodium,C18:0,C18:2) [cytosol] <=> Diacylglycerol(plasmodium,C18:0,C18:2) [golgi apparatus]. Dagpf180182tg, no gene assigned.
- Diacylglycerol(plasmodium,C18:0,C20:4) [cytosol] <=> Diacylglycerol(plasmodium,C18:0,C20:4) [golgi apparatus]. Dagpf180204tg, no gene assigned.
- Diacylglycerol(plasmodium,C18:1,C16:0) [cytosol] <=> Diacylglycerol(plasmodium,C18:1,C16:0) [golgi apparatus]. Dagpf181160tg, no gene assigned.
- Diacylglycerol(plasmodium,C18:1,C18:0) [cytosol] <=> Diacylglycerol(plasmodium,C18:1,C18:0) [golgi apparatus]. Dagpf181180tg, no gene assigned.
- Diacylglycerol(plasmodium,C18:1,C20:4) [cytosol] <=> Diacylglycerol(plasmodium,C18:1,C20:4) [golgi apparatus]. Dagpf181204tg, no gene assigned.
- Diacylglycerol(plasmodium,C18:2,C16:0) [cytosol] <=> Diacylglycerol(plasmodium,C18:2,C16:0) [golgi apparatus]. Dagpf182160tg, no gene assigned.
- Diacylglycerol(plasmodium,C18:2,C18:0) [cytosol] <=> Diacylglycerol(plasmodium,C18:2,C18:0) [golgi apparatus]. Dagpf182180tg, no gene assigned.
- Diacylglycerol(plasmodium,C18:2,C18:1) [cytosol] <=> Diacylglycerol(plasmodium,C18:2,C18:1) [golgi apparatus]. Dagpf182181tg, no gene assigned.
- Diacylglycerol(plasmodium,C18:2,C20:4) [cytosol] <=> Diacylglycerol(plasmodium,C18:2,C20:4) [golgi apparatus]. Dagpf182204tg, no gene assigned.
- Diacylglycerol(plasmodium,C20:4,C16:0) [cytosol] <=> Diacylglycerol(plasmodium,C20:4,C16:0) [golgi apparatus]. Dagpf204160tg, no gene assigned.
- Succinate [mitochondria] <=> Succinate [cytosol]. SUCCtmt, no gene assigned.
- Lignoceric acid or tetracosanoicacid C24:0 [extracellular space] <=> Lignoceric acid or tetracosanoicacid C24:0 [cytosol]. Fatty acid transport via diffusion, no gene assigned.
- N-(octadecanoyl)-sphing-4-enine [golgi apparatus] <=> N-(octadecanoyl)-sphing-4-enine [cytosol]. Ceramide transport protein(plasmodium), no gene assigned.
- N-(tetracosanoyl)-sphing-4-enine [golgi apparatus] <=> N-(tetracosanoyl)-sphing-4-enine [cytosol]. Ceramide transport protein(plasmodium), no gene assigned.
- Phosphatidyl choline(plasmodium,C16:0,C20:4) [cytosol] <=> Phosphatidyl choline(plasmodium,C16:0,C20:4) [golgi apparatus]. Pcholpf160204tg, no gene assigned.
- N-(hexadecanoyl)-sphing-4-enine [golgi apparatus] <=> N-(hexadecanoyl)-sphing-4-enine [cytosol]. Ceramide transport protein(plasmodium), no gene assigned.
- Hydrogen peroxide [cytosol] <=> Hydrogen peroxide [chloroplast]. Hydrogen peroxide apicoplast transport via diffusion needed for activity of thioredoxins, no gene assigned.
- 1-deoxy-D-xylulose 5-phosphate [cytosol] <=> 1-deoxy-D-xylulose 5-phosphate [chloroplast]. 1-deoxy-D-xylulose5-phosphate apicoplast transport, no gene assigned.
- 4-Hydroxy-benzyl alcohol [extracellular space] <=> 4-Hydroxy-benzyl alcohol [cytosol]. MNXR68734, no gene assigned.
- N-Acetyl-D-glucosamine [cytosol] <=> N-Acetyl-D-glucosamine [extracellular space]. N-Acetyl-D-glucosamine transport(via diffusion), no gene assigned.
- Diacylglycerol(plasmodium,C20:4,C20:4) [cytosol] <=> Diacylglycerol(plasmodium,C20:4,C20:4) [golgi apparatus]. Dagpf204204tg, no gene assigned.
- H+ [lysosome] <=> H+ [cytosol]. Htl, no gene assigned.
- ADP [extracellular space] + ATP [cytosol] <=> ADP [cytosol] + ATP [extracellular space]. ADP/ATP transporter, encoded by PBANKA_120310 or PBANKA_052020.
- ATP [cytosol] <=> ATP [chloroplast]. ATP transporter,apicoplast, no gene assigned.
- Calcium [mitochondria] + H+ [cytosol] <=> Calcium [cytosol] + H+ [mitochondria]. Calciumtransportin/outvia proton antiporter(mitochondrial), encoded by PBANKA_010230.
- ATP [cytosol] + Calcium [cytosol] + H2O [cytosol] => ADP [cytosol] + Calcium [extracellular space] + H+ [cytosol] + Phosphate [cytosol]. Calcium efflux  via ABC system (EC 3.6.3.8), encoded by PBANKA_020700 or PBANKA_061040. Rhea 18106, 18107; MetaNetX MNXR96435.
- Calcium [cytosol] + H+ [extracellular space] <=> Calcium [extracellular space] + H+ [cytosol]. Calcium transport inout via proton antiporter, encoded by PBANKA_010230. MetaNetX MNXR96437.
- Citrate [mitochondria] + Fumarate [cytosol] <=> Citrate [cytosol] + Fumarate [mitochondria]. Citrate/fumaratetransporter, encoded by PBANKA_143870.
- Co2+ [cytosol] <=> Co2+ [extracellular space]. Cobalt (Co+2) transport via diffusion (extracellular to cytoplasm), encoded by PBANKA_092790 or PBANKA_101700. Rhea 28579, 28580; MetaNetX MNXR96821.
- Ethanolamine phosphate [golgi apparatus] <=> Ethanolamine phosphate [cytosol]. Ethanolaminephosphatetransport,golgi, no gene assigned.
- Folate [extracellular space] + H+ [extracellular space] <=> Folate [cytosol] + H+ [cytosol]. Folate transport via proton simport, encoded by PBANKA_070210 or PBANKA_093150. MetaNetX MNXR99612.
- Formate [extracellular space] + H+ [extracellular space] <=> Formate [cytosol] + H+ [cytosol]. Formate transport in via proton symport, encoded by PBANKA_041440. MetaNetX MNXR99621.
- Glucosaminyl-acylphosphatidyl inositol(plasmodium,C18:0,C18:1,inositol-C16:0) [cytosol] => Glucosaminyl-acylphosphatidyl inositol(plasmodium,C18:0,C18:1,inositol-C16:0) [endoplasmic reticulum]. Glucosaminyl-acylphosphatidylinositolERflippase(C18:0,C18:1,C16:0), no gene assigned.
- L-Glutamate [cytosol] <=> L-Glutamate [extracellular space]. L-glutamatetransport via diffusion, encoded by PBANKA_060690 or PBANKA_144610 or PBANKA_030670 or PBANKA_111510 or PBANKA_091590 or PBANKA_1128300.
- (chole)sterol ester [cytosol] => (chole)sterol ester [extracellular space]. XOLESte, no gene assigned.
- L-Glutamate [cytosol] <=> L-Glutamate [chloroplast]. L-glutamatetransport,apicoplast, no gene assigned.
- Diacylglycerol(plasmodium,C20:4,C18:0) [cytosol] <=> Diacylglycerol(plasmodium,C20:4,C18:0) [golgi apparatus]. Dagpf204180tg, no gene assigned.
- Hemoglobin [extracellular space] => Hemoglobin [lysosome]. Hemoglobintransport,lysosome, no gene assigned.
- H+ [cytosol] <=> H+ [chloroplast]. H transporter,by diffusiontoapicoplast, no gene assigned.
- Potassium [extracellular space] <=> Potassium [cytosol]. Potassium transport via uniport (facilitated diffusion), encoded by PBANKA_132890. Rhea 29463, 29464; MetaNetX MNXR100950.
- Lipoate [extracellular space] <=> Lipoate [cytosol]. Lipoate transport, no gene assigned.
- Lipoate [cytosol] <=> Lipoate [mitochondria]. Lipoate transport(mitochondrial), no gene assigned.
- L-Serine [cytosol] <=> L-Serine [chloroplast]. L-serine transport,apicoplast, no gene assigned.
- L-Cysteate [extracellular space] + L-Glutamate [cytosol] => L-Cysteate [cytosol] + L-Glutamate [extracellular space]. CYSTGLUex, encoded by PBANKA_060690 or PBANKA_144610 or PBANKA_030670 or PBANKA_111510 or PBANKA_091590 or PBANKA_1128300.
- L-Cysteate [extracellular space] + L-Serine [cytosol] => L-Cysteate [cytosol] + L-Serine [extracellular space]. CYSTSERex, encoded by PBANKA_060690 or PBANKA_144610 or PBANKA_030670 or PBANKA_111510 or PBANKA_091590 or PBANKA_1128300.
- Phosphatidyl ethanolamine(plasmodium,C16:0,C16:0) [endoplasmic reticulum] <=> Phosphatidyl ethanolamine(plasmodium,C16:0,C16:0) [cytosol]. PEtransport, no gene assigned.
- Phosphatidyl ethanolamine(plasmodium,C16:0,C18:1) [endoplasmic reticulum] <=> Phosphatidyl ethanolamine(plasmodium,C16:0,C18:1) [cytosol]. PEtransport, no gene assigned.
- Phosphatidyl ethanolamine(plasmodium,C16:0,C18:2) [endoplasmic reticulum] <=> Phosphatidyl ethanolamine(plasmodium,C16:0,C18:2) [cytosol]. PEtransport, no gene assigned.
- Phosphatidyl ethanolamine(plasmodium,C18:1,C18:1) [endoplasmic reticulum] <=> Phosphatidyl ethanolamine(plasmodium,C18:1,C18:1) [cytosol]. PEtransport, no gene assigned.
- Phosphatidyl ethanolamine(plasmodium,C18:1,C18:2) [endoplasmic reticulum] <=> Phosphatidyl ethanolamine(plasmodium,C18:1,C18:2) [cytosol]. PEtransport, no gene assigned.
- Phosphatidyl ethanolamine(plasmodium,C18:2,C18:2) [endoplasmic reticulum] <=> Phosphatidyl ethanolamine(plasmodium,C18:2,C18:2) [cytosol]. PEtransport, no gene assigned.
- Diacylglycerol(plasmodium,C16:0,C18:1) [endoplasmic reticulum] <=> Diacylglycerol(plasmodium,C16:0,C18:1) [cytosol]. Dagpf160181r, no gene assigned.
- Diacylglycerol(plasmodium,C16:0,C18:1) [cytosol] <=> Diacylglycerol(plasmodium,C16:0,C18:1) [golgi apparatus]. Dagpf160181tg, no gene assigned.
- Diacylglycerol(plasmodium,C16:0,C18:2) [endoplasmic reticulum] <=> Diacylglycerol(plasmodium,C16:0,C18:2) [cytosol]. Dagpf160182r, no gene assigned.
- Diacylglycerol(plasmodium,C16:0,C18:2) [cytosol] <=> Diacylglycerol(plasmodium,C16:0,C18:2) [golgi apparatus]. Dagpf160182tg, no gene assigned.
- Diacylglycerol(plasmodium,C18:1,C18:1) [endoplasmic reticulum] <=> Diacylglycerol(plasmodium,C18:1,C18:1) [cytosol]. Dagpf181181r, no gene assigned.
- Diacylglycerol(plasmodium,C18:1,C18:1) [cytosol] <=> Diacylglycerol(plasmodium,C18:1,C18:1) [golgi apparatus]. Dagpf181181tg, no gene assigned.
- Diacylglycerol(plasmodium,C18:1,C18:2) [endoplasmic reticulum] <=> Diacylglycerol(plasmodium,C18:1,C18:2) [cytosol]. Dagpf181182r, no gene assigned.
- Diacylglycerol(plasmodium,C18:1,C18:2) [cytosol] <=> Diacylglycerol(plasmodium,C18:1,C18:2) [golgi apparatus]. Dagpf181182tg, no gene assigned.
- Diacylglycerol(plasmodium,C18:2,C18:2) [endoplasmic reticulum] <=> Diacylglycerol(plasmodium,C18:2,C18:2) [cytosol]. Dagpf182182r, no gene assigned.
- Diacylglycerol(plasmodium,C18:2,C18:2) [cytosol] <=> Diacylglycerol(plasmodium,C18:2,C18:2) [golgi apparatus]. Dagpf182182tg, no gene assigned.
- Diacylglycerol(plasmodium,C16:0,C16:0) [endoplasmic reticulum] <=> Diacylglycerol(plasmodium,C16:0,C16:0) [cytosol]. Dagpf160160r, no gene assigned.
- Diacylglycerol(plasmodium,C16:0,C16:0) [cytosol] <=> Diacylglycerol(plasmodium,C16:0,C16:0) [golgi apparatus]. Dagpf160160tg, no gene assigned.
- Phosphatidyl glycerol(plasmodium) [cytosol] <=> Phosphatidyl glycerol(plasmodium) [mitochondria]. Phosphatidyl glycerol(plasmodium)transport, no gene assigned.
- L-pipecolic acid; piperidine-2-carboxylic acid [extracellular space] <=> L-pipecolic acid; piperidine-2-carboxylic acid [cytosol]. Lipecolic acid transport hypothetical, no gene assigned.
- Phosphatidyl choline(plasmodium,C16:0,C18:0) [cytosol] <=> Phosphatidyl choline(plasmodium,C16:0,C18:0) [golgi apparatus]. Pcholpf160160tg, no gene assigned.
- H+ [extracellular space] + Nitrite [extracellular space] <=> H+ [cytosol] + Nitrite [cytosol]. Nitrite transport in via proton symport, reversible, encoded by PBANKA_041440. MetaNetX MNXR101984.
- Nitrite [mitochondria] <=> Nitrite [cytosol]. NO2tmt, no gene assigned.
- H+ [extracellular space] + Nitrate [extracellular space] <=> H+ [cytosol] + Nitrate [cytosol]. Nitrate transport in via proton symport, encoded by PBANKA_041440. MetaNetX MNXR101993.
- Nitrate [mitochondria] <=> Nitrate [cytosol]. NO3tmt, no gene assigned.
- 10-Formyltetrahydrofolate [cytosol] <=> 10-Formyltetrahydrofolate [chloroplast]. 10-Formyltetrahydrofolateapicoplast transport, no gene assigned.
- 4-Aminobenzoate [extracellular space] + H+ [extracellular space] <=> 4-Aminobenzoate [cytosol] + H+ [cytosol]. 4-Aminobenzoate transport via symport, encoded by PBANKA_070210 or PBANKA_093150. MetaNetX MNXR94996.
- 4-Amino-5-hydroxymethyl-2-methylpyrimidine [extracellular space] <=> 4-Amino-5-hydroxymethyl-2-methylpyrimidine [cytosol]. 4-amino-5-hydroxymethyl-2-methylpyrimidine transport, no gene assigned.
- 5-Amino-4-oxopentanoate [cytosol] <=> 5-Amino-4-oxopentanoate [chloroplast]. 5-Aminolevulinate apicoplast transport, no gene assigned.
- Diacylglycerol(plasmodium,C20:4,C18:2) [cytosol] <=> Diacylglycerol(plasmodium,C20:4,C18:2) [golgi apparatus]. Dagpf204182tg, no gene assigned.
- ATP [cytosol] + Copper [cytosol] + H2O [cytosol] => ADP [cytosol] + Copper [extracellular space] + H+ [cytosol] + Phosphate [cytosol]. Copper export via ATPase (EC 3.6.3.4), encoded by PBANKA_041650. Rhea 10376, 10377; MetaNetX MNXR96950.
- Copper [extracellular space] <=> Copper [cytosol]. Copper(Cu+2)transport via diffusion(extracelulartocytosol), encoded by PBANKA_130290 or PBANKA_102150.